Text mining of the figure suggests these Mus musculus genes: Nos3, act, Mir486

Caption: The transcriptional and posttranscriptional influence of hypoxia on NOS3 mRNA levels. During hypoxia, HIF-1 and HIF-2 accumulate in the nucleus, where they bind to a sequence in the promoter region of NOS3 termed the hypoxia-response element (HRE), and in doing so, induce NOS3 expression. Hypoxia disrupts hnRNP E1/NOS3 3′-UTR interactions and makes this transcript susceptible to sONE and miRNA-related down-regulation. HIF-1 induces miR-155 that along with miR-765 and miR-24 destabilizes NOS3 mRNA. Furthermore, during hypoxia, miR-214 has negative effect on NOS3 expression. Hypoxia is accompanied by deregulation of ER homeostasis and HIF-1-related activation of the ER stress response. The proadaptive and proangiogenic ER stress transcription factor sXBP1 stimulates NOS3 expression transcriptionally and postranscriptionally through reduction of miR-24, miR-125 and miR-214. However, another proapoptotic ER stress transcription factor, CHOP, binds to the 5′UTR and represses transcription. The hypoxamiRs also modulate Act signaling pathway and consequently eNOS activity. During hypoxia, the changes in the expression levels of miR-155, miR-101, miR-486, miR-21 and miR-126 stimulate Akt activation, whereas miR-26 prevents Act signaling. The (+) expression profile changed during hypoxia contributes to increased expression and activity of NOS3; the (-) expression profile changed during hypoxia has a negative effect on the expression and activity of NOS3; (¥) depicts indirect effects on the NOS3 gene
Paper: Posttranscriptional and transcriptional regulation of endothelial nitric-oxide synthase during hypoxia: the role of microRNAs. Leszek Kalinowski, et al. Cell Mol Biol Lett. 2016;21:16. PMC5415778, Fig. 3
Pathway figure: Transcriptional and posttranscriptional influence of hypoxia on NOS3 mRNA levels
